Organism: Dehalococcoides mccartyi (strain ATCC BAA-2266 / KCTC 15142 / 195) (Dehalococcoides ethenogenes (strain 195))

Member: Formate--tetrahydrofolate ligase, gene fhs1 (DET0671), UniProt Q3Z8K3, EC 6.3.4.3
  (6S)-5,6,7,8-tetrahydrofolate + formate + ATP = (6R)-10-formyltetrahydrofolate + ADP + phosphate [RHEA:20221]
  Evidence for the pathway: by sequence model
Member: Bifunctional protein FolD, gene folD1 (DET0668), UniProt Q3Z8K6, EC 1.5.1.5, 3.5.4.9
  (6R)-5,10-methylene-5,6,7,8-tetrahydrofolate + NADP(+) = (6R)-5,10-methenyltetrahydrofolate + NADPH [RHEA:22812]
  (6R)-5,10-methenyltetrahydrofolate + H2O = (6R)-10-formyltetrahydrofolate + H(+) [RHEA:23700]
  Function: Catalyzes the oxidation of 5,10-methylenetetrahydrofolate to 5,10-methenyltetrahydrofolate and then the hydrolysis of 5,10-methenyltetrahydrofolate to 10-formyltetrahydrofolate.
  Evidence for the pathway: by sequence model
Member: Serine hydroxymethyltransferase, gene glyA (DET0436), UniProt Q3Z9B9, EC 2.1.2.1
  (6R)-5,10-methylene-5,6,7,8-tetrahydrofolate + glycine + H2O = (6S)-5,6,7,8-tetrahydrofolate + L-serine [RHEA:15481]
  Cofactors: pyridoxal 5'-phosphate
  Location: Cytoplasm
  Evidence for the pathway: by sequence model

Pathway: tetrahydrofolate interconversion (one-carbon metabolism) in Dehalococcoides mccartyi (strain ATCC BAA-2266 / KCTC 15142 / 195) (Dehalococcoides ethenogenes (strain 195)).
